Pathway figure: Oxidative phosphorylation pathway in mitochondrial to generate ATP energy (Created with Biorender
Paper: MicroRNA Regulation in Infectious Diseases and Its Potential as a Biosensor in Future Aquaculture Industry: A Review. Aileen See SiouNing, et al. Molecules. 2023 Jun;28(11). PMC10254685, F4
Automatic matches of the figure's words to Homo sapiens gene names (unchecked): BRCA2, FANCD2, PSEN1, ATP8A2, WDTC1

Caption: Schematic representation of oxidative phosphorylation pathway in mitochondrial to generate ATP energy (Created with Biorender.com)
